Relations of Homo sapiens ISG20 in Comparative Toxicogenomics Database, through Pathway Commons
Gene-to-gene relations here were derived automatically, often by joining two papers through a shared chemical. They need not mean that one gene acts on the other.

ISG20 has its expression controlled by EGF [PMID 24758408]; ESR1 [PMID 19059307].
ISG20 has its state changed by AQP7 [PMID 11972053, 32406909]; AQP9 [PMID 11972053, 19341753, 32406909]; AS3MT [PMID 28537708, 32406909]; CTSL [PMID 23968587, 32406909]; GSTO1 [PMID 16930657, 32406909]; PNP [PMID 12928150, 19248796, 32406909]; SLCO1B1 [PMID 16479312, 32406909].
ISG20 is affected by 17beta-estradiol [PMID 14699072, 15913882, 19619570, 20106945, 24758408]; 2,3,7,8-tetrachlorodibenzodioxine [PMID 19619570, 32109520, 34747641]; 5-aza-2'-deoxycytidine [PMID 23300844]; 6alpha-methylprednisolone [PMID 19192274]; Heliotrine [PMID 26100227]; N(alpha)-methyl-L-tryptophan [PMID 31054353]; N-Nitrosopyrrolidine [PMID 32234424]; Rosiglitazone [PMID 25572481]; S-(1,2-dichlorovinyl)-L-cysteine [PMID 35811015]; Senkirkine [PMID 26100227]; Tanshinone I [PMID 15849732]; Vincristine [PMID 23649840]; acrylamide [PMID 32763439]; aflatoxin B1 [PMID 20106945, 25378103, 27153756]; all-trans-retinoic acid [PMID 15498508, 33167477]; aripiprazole [PMID 31476115]; aristolochic acid A [PMID 33212167]; arsenite(3-) [PMID 32406909]; azathioprine [PMID 19192274]; benzo[a]pyrene [PMID 22228805, 26238291, 27901495, 32234424, 32717239]; bis(2-chloroethyl) sulfide [PMID 25102026]; bisphenol A [PMID 27685785, 30903817, 31601247, 32145629, 32387340]; cadmium atom [PMID 21297354]; calcitriol [PMID 21592394]; carbamazepine [PMID 25979313].
ISG20 is affected by cisplatin [PMID 23300844]; cobalt dichloride [PMID 22941251]; copper(II) oxide [PMID 22077320]; copper(II) sulfate [PMID 19549813]; cosmetic [PMID 33325755]; crocidolite asbestos [PMID 25351596]; cyclosporin A [PMID 20106945, 21632981, 25224403, 25562108, 27989131]; diclofenac [PMID 19192274]; diuron [PMID 21551480, 35967413]; entinostat [PMID 27188386]; flame retardant [PMID 33325755]; fulvestrant [PMID 31601247]; hexamethylene diisocyanate [PMID 25445006]; lipopolysaccharide [PMID 26582142, 35811015]; menadione [PMID 20044591]; methamphetamine [PMID 25290377]; methotrexate [PMID 19192274]; methyl methanesulfonate [PMID 23649840]; nickel atom [PMID 24768652, 25583101]; ozone [PMID 23033980, 31476115]; paracetamol [PMID 17942131, 21420995, 26690555]; paraquat [PMID 32680482, 34097952]; perfluorooctanoic acid [PMID 33325755]; phenobarbital [PMID 19159669]; phytoestrogen [PMID 33325755].
ISG20 is affected by piroxicam [PMID 19192274]; plasticiser [PMID 33325755]; prednisolone [PMID 19192274]; pyrrolizidine alkaloid [PMID 26100227]; raloxifene hydrochloride [PMID 14699072, 19059307]; senecionine [PMID 26100227]; silicon dioxide [PMID 22300531, 23221170, 25351596, 25895662]; sodium arsenite [PMID 20371982, 21297354]; sodium aurothiomalate [PMID 19192274]; succimer [PMID 26378955]; sulforaphane [PMID 31838189]; sulindac sulfide [PMID 16184548]; tamibarotene [PMID 15498508]; tamoxifen [PMID 14699072, 19059307]; temozolomide [PMID 31758290]; tert-butyl hydroperoxide [PMID 15336504]; testosterone [PMID 21592394]; urethane [PMID 28818685].
ISG20 is in a complex with G3BP1.